MNXR175117: xenobiotic-transporting ATPase

Reaction: H(+) (MNXM1) [side 1] + ADP (MNXM40333) [side 1] + 6'''-Deamino-6'''-hydroxyparomomycin II (MNXM97415) [side 2] + phosphate (MNXM9) [side 1] = ATP (MNXM3) [side 1] + 6'''-Deamino-6'''-hydroxyparomomycin II (MNXM97415) [side 1] + H2O (WATER) [side 1]
Mass and charge balanced. Transport between compartments.
EC numbers: 3.6.3.44 (Transferred entry: 7.6.2.2)

The same reaction in each source database:
- ModelSEED rxn18815 (xenobiotic-transporting ATPase; 3.6.3.44-RXN.ce.metaexp.CPD-14187_CPD-14187; ATP phosphohydrolase (steroid-exporting); ATP phosphohydrolase (xenobiotic-exporting); MDR protein; P-glycoprotein; PDR protein; multidrug-resistance protein; pleiotropic-drug-resistance protein; steroid-transporting ATPase): H2O [inside] + ATP [inside] + 6'''-hydroxyparomomycin [inside] = ADP [inside] + Phosphate [inside] + H+ [inside] + 6'''-hydroxyparomomycin [outside]
